# ATMYB88_CONFIRMED_AND_UNCONFIRMED

Organism: Arabidopsis thaliana
Source: PlantGSEA

Confirmed and Unconfirmed target genes of transcription factor: AtMYB88

Genes (215):
AT4G35510, AT2G21130, JKD, DMC1, AT1G31780, AT1G07280, RBCS1B, AT1G19390, AT1G44050, AT5G37140, DCL1, AT1G19480, AT2G35070, AT1G20360, GATA17, CLC-D, AT1G53040, AT4G11900, MCM2, AT4G11800, AT5G27690, AT3G54530, AT2G20620, AT5G29050, FZL,
ULP1D, AFH14, CYP79B2, AT1G47970, AT1G12100, RXF12, AT3G55700, AT3G48140, IP5PI, AT4G00880, SEX1, AT3G46910, RFC3, AT3G45230, AT1G17400, AT1G35400, AT1G66780, AT1G34400, NHO1, AT1G20920, AT4G01580, CYCT1;1, AT2G41390, AT5G28590, CYP83A1,
AT5G58540, AT1G16680, RXW8, AT5G35830, RHS13, ASIL2, LHCB2.2, AT2G21850, CDC2, AT4G02190, AT1G57600, AT1G67120, AT1G60200, AT2G04090, AT1G35490, RLP2, NAC6, NGA3, AT3G06770, AT2G03430, LBD19, SWEET6, AT5G54710, AHL18, AtS40-3,
GER2, AT2G22720, AT2G05060, AT2G30650, AT5G50565, AT1G68500, AIR3, emb1220, AT1G12340, AT4G15390, ARO4, AT3G28310, AT2G15420, TUB2, ATCSLB05, CSLA14, NRT2.3, AT1G22930, AT5G24460, AT3G59190, CYCD4;1, AT1G43690, SSP, AT2G03240, AT1G35220,
AT1G20320, NRAMP3, FAB1C, AT2G32790, PATL2, AT1G60970, PAP7, AR781, AT4G24630, AT5G18340, AT1G53870, GA20OX4, AT1G69580, AT1G58602, AT1G07270, MYB112, AT4G35150, AT1G34020, TOPP4, PUP1, GH9B6, PAP85, AT5G27240, AT3G29110, DCI1,
GN, AT3G22870, AT5G07030, TAF15, RLP38, IDD5, AT1G23300, AT1G68360, CIPK23, AT3G21990, AT2G31140, AT4G11910, NIMIN1, AT4G17000, AT3G44950, AT5G24880, AT5G10340, AT3G27210, AT1G69080, PHT1;3, BGLU40, SPL2, UBP9, AT1G32420, PUB4,
CEG, AT2G45250, AT3G26590, AT4G20530, AtPOT1a, CalS7, AT1G22540, AT5G21060, AT3G47210, AT1G64650, TAR1, AT4G31360, GATA4, Tudor2, AGL36, AT5G02330, AT3G46960, AT5G25420, AT2G17960, CDKB1;1, EMB3147, HAT14, AT3G56570, TCP3, AT5G39240,
AT1G30760, ABCF4, AT1G52000, AT1G51990, C/VIF1, RHF1A, PSAD-1, AT2G30460, ARI10, AT2G03930, AT3G14430, AT1G60160, GDU5, LBD18, AT4G11810, ATP5, AT1G31530, AT5G28730, AT1G56090, OFP15, CDC6, AT1G21960, AT4G08360, AT2G02610, AT3G45920,
AT1G13970, AT2G44850, IQD11, AT1G50650, AT3G56270, D-CDES, AT1G43730, AT5G38900, AT4G40050, AT1G11360, AT2G37050, AT1G44960, AT1G32460, AT2G15960, AT3G15680

Collection: other
